MNXR177623: RXN0-1281.c

Reaction: a 5,6-dihydrouridine in tRNA (MNXM22231) = All-tRNAs (MNXM491204)
Not balanced or not checked.
Compounds:
- a 5,6-dihydrouridine in tRNA (MNXM22231; metacycM:tRNA-Dihydrouridines), C9H12N2O12P2*2, charge -2, SMILES [*]OP(=O)([O-])OC[C@H]1O[C@@H](N2CCC(=O)NC2=O)[C@H](O)[C@@H]1OP(=O)([O-])O[*]
- All-tRNAs (MNXM491204; seedM:cpd22348)

The same reaction in each source database:
- ModelSEED rxn25986 (RXN0-1281.c): All-tRNAs = tRNA-Dihydrouridines
